MNXR202023: reaction in the MetaNetX namespace

Reaction: L-alanine [side 1] + D-serine [side 2] = L-alanine [side 2] + D-serine [side 1]
Mass and charge balanced. Transport between compartments.
Compounds:
- L-alanine (MNXM1105732; chebi:57972), C3H7NO2, charge 0, SMILES C[C@H]([NH3+])C(=O)[O-]
- D-serine (MNXM694; chebi:35247), C3H7NO3, charge 0, SMILES [NH3+][C@H](CO)C(=O)[O-]

The same reaction in each source database:
- Rhea 74035: D-serine(out) + L-alanine(in) = D-serine(in) + L-alanine(out)
